(Gal)3 (Glc)3
KEGG glycan G05958

## Properties
Mass: 990.9
Composition: (Gal)3 (Glc)3

## Cross-references
CCSD
GlyTouCan: G48571FW
JCGGDB: JCGG-STR012057
